Organism: Homo sapiens

Regulation collected from pathway and interaction resources:
PRKAA1 (5'-AMP-activated protein kinase catalytic subunit alpha-1) acts on [this gene product] [HINT, HPRD, IntAct, Lit-BM-17, PhosphoPoint, SPIKE, Wang; PMID 20562859, 22363791, 25412657, 25852190, 32707033, 33961781, 34437114, 35271311, 8626596, 21988832, 24722188, 25416956, 16306228, 23455922, 17145710]
CAMKK2 (Calcium/calmodulin-dependent protein kinase kinase 2) activates [this gene product] [ACSN, Wang; PMID 15509864, 15980064, 16054095, 16054096, 17244528, 18692468, 19197243]
STK11 (Serine/threonine-protein kinase STK11) activates [this gene product] [ACSN, Wang; PMID 15509864, 19197243, 20160076, 8910387]
TP53 (Cellular tumor antigen p53) acts on [this gene product] [ACSN, IntAct; PMID 17409411, 27107012, 35512704]
Signalling regulators without a cited paper, each activates [this gene product]: CAMKK1, LEP, LEPR [Wang]
AR (Androgen receptor) regulates transcription of [this gene product] [HTRIdb; PMID 20610535]
TRIM28 (Transcription intermediary factor 1-beta) regulates transcription of [this gene product] [PAZAR; PMID 17542650]
Binding partners, no direction known: ADAMTSL4 [HuRI, IntAct; PMID 24722188, 32296183]; BANP [HuRI, IntAct; PMID 24722188, 31515488, 32296183]; BLZF1 [HuRI, IntAct; PMID 24722188, 25416956, 31515488, 32296183]; CRX [HuRI, IntAct; PMID 24722188, 25416956, 31515488, 32296183]; CSNK2B [HINT, Lit-BM-17; PMID 19616115, 21988832]; DAO [IntAct, Lit-BM-17; PMID 21988832, 24722188, 25416956, 31515488]; DDIT4L [HINT, HuRI; PMID 19616115]; GET4 [HINT, HuRI, IntAct, Lit-BM-17; PMID 19616115, 21516116, 24722188, 25416956, 32296183]; IKZF3 [HuRI, IntAct; PMID 21516116, 24722188, 25416956, 27107012, 31515488, 32296183]; KLF15 [HuRI, IntAct; PMID 24722188, 25416956, 29892012, 31515488, 32296183]; KRT40 [HuRI, IntAct; PMID 25416956, 32296183]; KRTAP1-3 [HuRI, IntAct; PMID 27107012, 32296183]; KRTAP10-7 [HuRI, IntAct; PMID 25416956, 32296183]; KRTAP10-8 [HuRI, IntAct; PMID 25416956, 32296183]; KRTAP10-9 [HuRI, IntAct; PMID 25416956, 32296183]; KRTAP5-9 [HuRI, IntAct; PMID 25416956, 32296183]; KRTAP9-2 [HuRI, IntAct; PMID 25416956, 32296183]; MDFI [HuRI, IntAct; PMID 24722188, 25416956, 27107012, 31515488, 32296183]; PRDM14 [HuRI, IntAct; PMID 24722188, 32296183]; PRKAA2 [HINT, HuRI, IntAct, Lit-BM-17, Wang; PMID 19616115, 20562859, 29657085, 32707033, 33961781, 24722188, 25416956, 32296183, 17012231]; PRKAB1 [HINT, IntAct, SPIKE, Wang; PMID 17353931, 20562859, 33961781, 17145710]; [this gene product] [HINT, Lit-BM-17; PMID 20562859, 21988832]; PRKAG1 [HINT, HPRD, HuRI, IntAct, Lit-BM-17, Wang; PMID 10698692, 19616115, 20562859, 25412657, 29657085, 32707033, 33961781, 34437114, 21988832, 24722188, 25416956, 32296183, 26186194]; PRKAG2 [HINT, HPRD, Lit-BM-17, Wang; PMID 10698692, 20562859, 32707033, 33961781, 26186194]; PRKAG3 [HINT, HuRI, IntAct; PMID 10698692, 32707033, 33961781, 32296183]; PSMD11 [HINT, HuRI, Lit-BM-17; PMID 19616115]; PSME3 [HuRI, IntAct; PMID 24722188, 25416956, 27107012, 32296183]; PYGM [HuRI, IntAct; PMID 24722188, 25416956, 32296183]; REL [HuRI, IntAct; PMID 24722188, 32296183]; RHEBL1 [HuRI, IntAct; PMID 24722188, 25416956, 32296183]
Binding partners, no direction known: SPRY2 [HuRI, IntAct; PMID 24722188, 25416956]; TLE5 [HuRI, IntAct; PMID 27107012, 32296183]; TRAF2 [HuRI, IntAct; PMID 21516116, 24722188, 25416956, 32296183]

Intercellular roles and location: intracellular, receptor
NetPath pathways: Leptin

Target: PRKAB2
Identifier: O43741
Protein name: 5'-AMP-activated protein kinase subunit beta-2